Regulon: CcpA regulon
Organism: Streptococcus thermophilus CNRZ1066
Source: RegPrecise 3
Regulator type: Transcription factor
Size: 76 genes in 35 operons
Method: comparative genomics reconstruction; positions are relative to the first gene's start codon
Biological process: Global catabolite repression
Effector: Fructose-1,6-bisphosphate; HPr, phosphocarrier protein
Regulator family: LacI
Regulator locus tag: str0630
Regulog: CcpA - Streptococcaceae

Regulated operons:
Operon pepQ
  Site: TATTCATCGCTTACAA at -134 (score 3.8)
  pepQ (str0629): Xaa-Pro dipeptidase (EC 3.4.13.9)
Operon acoA-acoB
  Site: ATGTAAGGCTTTTCAT at -96 (score 4.2)
  acoA (str1051): Acetoin dehydrogenase E1 component alpha-subunit (EC 1.2.4.-)
  acoB (str1050): Acetoin dehydrogenase E1 component beta-subunit (EC 1.2.4.-)
Operon typA
  Site: TGAAAAACGTTTACAA at -89 (score 4.3)
  typA (str0729): GTP-binding protein TypA/BipA
Operon pfk-pyk
  Site: TTGAAAACGGTTTTAC at -67 (score 4.1)
  pfk (str1197): 6-phosphofructokinase (EC 2.7.1.11)
  pyk (str1196): Pyruvate kinase (EC 2.7.1.40)
Operon manL-manM-manN-manO
  Site: ATGATAACGCTTTATA at -139 (score 4.5)
  manL (str0333): PTS system, mannose-specific IIAB components
  manM (str0332): PTS system, mannose-specific IIC component (EC 2.7.1.69)
  manN (str0331): PTS system, mannose-specific IID component (EC 2.7.1.69)
  manO (str0330): Putative regulator of the mannose operon, ManO
Operon ackA
  Site: TTGAAAGCGTTTTATA at 0 (score 4.9)
  ackA (str1857): Acetate kinase (EC 2.7.2.1)
Operon coaA
  Site: TTGATAAGGCTTACAT at -45 (score 4.3)
  coaA (str0799): Pantothenate kinase (EC 2.7.1.33)
Operon bglH-bglH-bglH-bglH
  Site: GTGTAATCGATTTCTA at -181 (score 4)
  bglH (str1067): 6-phospho-beta-glucosidase (EC 3.2.1.86)
  bglH (str1066): 6-phospho-beta-glucosidase (EC 3.2.1.86)
  bglH (str1065): 6-phospho-beta-glucosidase (EC 3.2.1.86)
  bglH (str1064): 6-phospho-beta-glucosidase (EC 3.2.1.86)
Operon yvaA-glcK
  Site: CTATAAAGGTTTTCAA at -58 (score 4)
  yvaA (str0727): Bacterial conserved protein of unknown function (DUF910) family
  glcK (str0728): Glucokinase (EC 2.7.1.2)
Operon ldh
  Site: TTTAAAACGCTTTCAC at -115 (score 4.5)
  ldh (str1280): L-lactate dehydrogenase (EC 1.1.1.27)
Operon ascB-ascB
  Site: AAGAAAACGATTACAG at -180 (score 4.5)
  ascB (str1631): 6-phospho-beta-glucosidase (EC 3.2.1.86)
  ascB (str1630): 6-phospho-beta-glucosidase (EC 3.2.1.86)
Operon acuB-acuB
  Site: ATACAATCGGTTACAA at -82 (score 3.9)
  acuB (str0364): Acetoin utilization protein AcuB
  acuB (str0365): Acetoin utilization protein AcuB
Operon SP_0238-SP_0238
  Site: AAAATAGCGTTTTTAA at -62 (score 4.1)
  SP_0238 (str0112): Predicted transcriptional regulator, ACT family
  SP_0238 (str0113): Glycerol-3-phosphate dehydrogenase homolog (EC 1.1.1.94)
Operon fbaA
  Sites: ATCAAAACGCTTACAA at -106 (score 4.6); ATGTAAACGGGTTCAA at -44 (score 4.2)
  fbaA (str1899): Fructose-bisphosphate aldolase class II (EC 4.1.2.13)
Operon ptsG-ptsG-ptsG-ptsG-rgfB
  Sites: AAGAAAACGCTTTACA at -72 (score 4.4); ATGCAAACGCTCGCAT at -21 (score 3.9)
  ptsG (str0189): PTS system glucose-specific EIICBA component (EC 2.7.1.69)
  ptsG (str0190): PTS system glucose-specific EIICBA component (EC 2.7.1.69)
  ptsG (str0191): PTS system glucose-specific EIICBA component (EC 2.7.1.69)
  ptsG (str0192): PTS system glucose-specific EIICBA component (EC 2.7.1.69)
  rgfB (str0193): Exodeoxyribonuclease III (EC 3.1.11.2)
Operon ccpA
  Site: TTGAAAGTGTTTTCAA at -41 (score 4.8)
  ccpA (str0630): Carbon catabolism global transcriptional regulator CcpA, LacI family
Operon raiA
  Sites: ATGAAAAGGATATAAT at -57 (score 3.9); AAGAAAACGCTAACAA at -34 (score 4.7)
  raiA (str0370): Ribosome-associated protein Y
Operon pgm
  Site: ATGTAAGCGTTTAAAA at -33 (score 4.8)
  pgm (str0787): Phosphoglucomutase (EC 5.4.2.2)
Operon adhB1-adhB1-adhB1
  Site: ATGTAAGCGTTGATAT at -50 (score 4.3)
  adhB1 (str0880): Alcohol dehydrogenase (EC 1.1.1.1)
  adhB1 (str0881): Alcohol dehydrogenase (EC 1.1.1.1)
  adhB1 (str0882): Alcohol dehydrogenase (EC 1.1.1.1)
Operon pfl
  Site: ATGTAAGCGGTTACTG at -93 (score 4.4)
  pfl (str1657): Pyruvate formate-lyase (EC 2.3.1.54)
Operon livJ-livH-livM-livG-livF
  Site: ATGTAATCGATTACCA at -110 (score 4.1)
  livJ (str0359): Branched-chain amino acid ABC transporter, substrate-binding protein
  livH (str0360): Branched-chain amino acid ABC transporter, permease protein 1
  livM (str0361): Branched-chain amino acid ABC transporter, permease protein 2
  livG (str0362): Branched-chain amino acid ABC transporter, ATP-binding protein 1
  livF (str0363): Branched-chain amino acid ABC transporter, ATP-binding protein 2
Operon xylH
  Site: TAGTAAGGGTTTTCAA at -186 (score 4.5)
  xylH (str1128): 4-oxalocrotonate tautomerase (EC 5.3.2.-); Xylose transport system permease protein xylH
Operon lacS-lacLM
  Site: ATGTAAACGTATTCAA at -35 (score 4.8)
  lacS (str1398): Lactose and galactose permease, GPH translocator family
  lacLM (str1397): Beta-galactosidase (EC 3.2.1.23)
Operon ptsH-ptsI
  Site: TTGTAAGGGTTATCAT at -56 (score 4.3)
  ptsH (str1265): Phosphotransferase system, HPr-related protein
  ptsI (str1264): Phosphoenolpyruvate-protein kinase, PTS system component (EC 2.7.3.9)
Operon naoX
  Site: GTGTAACCGTTTTCTA at -57 (score 4.2)
  naoX (str1281): Predicted NADH oxidase
Operon malR
  Site: ATGAAACCGTTATCAT at -107 (score 4.8)
  malR (str1014): Maltose utilization transcriptional regulator MalR, LacI family
Operon fruR-fruB-fruA-fruA-fruA-fruA-fruA-fruA
  Sites: AGGTTAGCGTTTTATA at -109 (score 3.8); TTGTAAACGATTACAG at -27 (score 4.5)
  fruR (str0399): Fructose utilization transcriptional regulator FruR, DeoR family
  fruB (str0400): 1-phosphofructokinase (EC 2.7.1.56)
  fruA (str0401): Fructose-specific PTS system, IIABC component (EC 2.7.1.69)
  fruA (str0402): Fructose-specific PTS system, IIABC component (EC 2.7.1.69)
  fruA (str0403): Fructose-specific PTS system, IIABC component (EC 2.7.1.69)
  fruA (str0404): Fructose-specific PTS system, IIABC component (EC 2.7.1.69)
  fruA (str0405): Fructose-specific PTS system, IIABC component (EC 2.7.1.69)
  fruA (str0407): Fructose-specific PTS system, IIABC component (EC 2.7.1.69)
Operon butA-butA
  Site: TTGACAACGTTTTCAT at -124 (score 4.9)
  butA (str0909): 2,3-butanediol dehydrogenase, S-alcohol forming, (R)-acetoin-specific (EC 1.1.1.4) / Acetoin (diacetyl) reductase (EC 1.1.1.5)
  butA (str0910): 2,3-butanediol dehydrogenase, S-alcohol forming, (R)-acetoin-specific (EC 1.1.1.4) / Acetoin (diacetyl) reductase (EC 1.1.1.5)
Operon eno
  Site: TTGAATTCCTTTTCAT at -165 (score 4.1)
  eno (str0635): Enolase (EC 4.2.1.11)
Operon yuel
  Site: ATGAAAAGGAATTCAA at -59 (score 4.1)
  yuel (str0634): Conserved hypothetical protein
Operon merA
  Site: ATGAAATCGGTTATAT at -106 (score 4.4)
  merA (str0557): Mercuric ion reductase (EC 1.16.1.1)
Operon scrA-scrK
  Site: AGTGAAACGTTTTCAA at -100 (score 4)
  scrA (str1734): Sucrose-specific PTS system, IIABC component (EC 2.7.1.69)
  scrK (str1733): Fructokinase (EC 2.7.1.4)
Operon scrB-scrR-scrR
  Site: TTGAAAACGTTTCACT at -158 (score 4)
  scrB (str1735): Sucrose-6-phosphate hydrolase (EC 3.2.1.26)
  scrR (str1736): Sucrose operon repressor ScrR, LacI family
  scrR (str1737): Sucrose operon repressor ScrR, LacI family
Operon cas5-2-cas1-cas2-str0660
  Site: ATTATAGCGTTTACAA at -80 (score 4.6)
  cas5-2 (str0657): CRISPR/Cas system-associated protein Cas9
  cas1 (str0658): CRISPR/Cas system-associated protein Cas1
  cas2 (str0659): CRISPR/Cas system-associated protein Cas2
  str0660: hypothetical protein
Operon rpiA-deoB-arsC-punA
  Site: TTGATAGCCTTTTCAT at -94 (score 4.5)
  rpiA (str1121): Ribose 5-phosphate isomerase A (EC 5.3.1.6)
  deoB (str1120): Phosphopentomutase (EC 5.4.2.7)
  arsC (str1118): Arsenate reductase (EC 1.20.4.1)
  punA (str1117): Purine nucleoside phosphorylase (EC 2.4.2.1)
